Reaction: NAD+ + N-alpha-(D,L-1,2-dithiolane-3-pentanoyl)-N-[Tris(hydroxymethyl)methyl] glycinamide <-> NADH + H+ + Oxidized N-alpha-(D,L-1,2-dithiolane-3-pentanoyl)-N-[Tris(hydroxymethyl)methyl] glycinamide (SABIO-RK)

Pisum sativum: dihydrolipoyl dehydrogenase (EC 1.8.1.4), LPD (P31023). Source: Interaction between the lipoamide-containing H-protein and the lipoamide dehydrogenase (L-protein) of the glycine decarboxylase multienzyme system. 1. Biochemical studies (PMID 10806385).
  - N-alpha-(D,L-1,2-dithiolane-3-pentanoyl)-N-[Tris(hydroxymethyl)methyl] glycinamide + NAD+ => NADH + Oxidized N-alpha-(D,L-1,2-dithiolane-3-pentanoyl)-N-[Tris(hydroxymethyl)methyl] glycinamide + H+; tissue leaf; rate law Michaelis-Menten; pH 7.5, 30 °C; concentration(NAD+) 0.003 M, Km(N-alpha-(D,L-1,2-dithiolane-3-pentanoyl)-N-[Tris(hydroxymethyl)methyl] glycinamide) 0.00013 ± 1e-05 M, concentration(unknown compound) 1e-08 M, kcat/Km(N-alpha-(D,L-1,2-dithiolane-3-pentanoyl)-N-[Tris(hydroxymethyl)methyl] glycinamide) 4.6e+06 ± 1.8e+05 M^-1 s^-1, Vmax 1.767e-09 ± 1.667e-10 mol/s, concentration(N-alpha-(D,L-1,2-dithiolane-3-pentanoyl)-N-[Tris(hydroxymethyl)methyl] glycinamide) 2e-09 to 3e-08 M, kcat 190 ± 20 s^-1